Organism: Mus musculus
Source: CORUM 5.0

Subunits:
- Cblb
- Pdgfrb
- Sh3kbp1

Complex: Sh3kbp1-Cblb-Pdgfrb complex